SLC9A1 (solute carrier family 9 (sodium/hydrogen exchanger), member 1)
Signalling relations curated in SPIKE. Organism: Homo sapiens.

- Upstream: ATM regulates (effect not stated) SLC9A1 by phosphorylation [Matsuoka 2007, PMID 17525332]
- Interacts with: MAP4K4 (Y2H) [PMID 20936779]; WNK1 (Y2H) [PMID 20936779]; CHP2 [PMID 16710297]; MDFI (IP) [PMID 16189514, 16713569]; CA2 (IP) [PMID 16189514]